# uncharacterized protein
KEGG ortholog K09822

Functional classification:
KEGG Orthology (KO) > Not Included in Pathway or Brite > Poorly characterized > Function unknown

Genes in model organisms:
Bacillus subtilis subsp. subtilis 168: ybcC

Cross-references:
COG: COG3002
